RPL31: innate immunity interactions
Curated in InnateDB. Organism: Homo sapiens.

APP interacts with RPL31 (physical association). protein array, PMID 21832049
BRCA1 interacts with RPL31 (physical association). pull down, PMID 11746496
EED interacts with RPL31 (physical association). anti bait coimmunoprecipitation, epithelial cell, prostate gland, PMID 24457600; affinity chromatography technology, PMID 24457600
RNF2 interacts with RPL31 (physical association). anti bait coimmunoprecipitation, epithelial cell, prostate gland, PMID 24457600; affinity chromatography technology, PMID 24457600